Lactotransferrin (gene LTF, UniProt P02788, HMDBP02010, locus 3p21.31); also called Kaliocin-1, Lactoferrin, Lactoferroxin-A, Lactoferroxin-B, Lactoferroxin-C, Talalactoferrin

Organism: Homo sapiens
EC: 3.4.21.-
Location: Secreted
General function: Involved in ferric iron binding
Specific function: The lactotransferrin transferrin-like domain 1 functions as a serine protease of the peptidase S60 family that cuts arginine rich regions. This function contributes to the antimicrobial activity
Domains: Transferrin (PF00405)

Associated metabolites:
Hydrogen carbonate; Fe2+; D-Mannose (PMID 10592235); Dodecanoic acid (PMID 10592235); Lactoferricin; Lipopolysaccharide

Gene Ontology:
Component: extracellular region
Function: cation binding; ferric iron binding; iron ion binding; transition metal ion binding; ion binding; metal ion binding; binding
Process: ion homeostasis; cellular ion homeostasis; cellular cation homeostasis; cellular di-, tri-valent inorganic cation homeostasis; cellular iron ion homeostasis; regulation of biological quality; biological regulation; establishment of localization; transport; chemical homeostasis; ion transport; cation transport; metal ion transport; transition metal ion transport; iron ion transport; homeostatic process

References:
PMID 19159218, PMID 15489334, PMID 18083107, PMID 18780401, PMID 2402455, PMID 11702692, PMID 1480183, PMID 2374734, PMID 6510420, PMID 6794640, PMID 8551695, PMID 7049727, PMID 3477300, PMID 1369293, PMID 12693969, PMID 12535064, PMID 2585506, PMID 15299793, PMID 9003186, PMID 10089347, PMID 10089508, PMID 9873069